OR2A1: pathway-derived functional interactions
Reactome functional interaction network. Organism: Homo sapiens.

OR2A1 is functionally linked, without direction, to [same complex, shared input] GNAL, GNB1, GNG13.